MNXR204912: reaction in the MetaNetX namespace

Reaction: D-glucose (MNXM1364061) + N-acylsphingosine (MNXM1563937) = (3R,4S,5S,6R)-2-{[(4E)-2-amino-3-hydroxyoctadec-4-en-1-yl]oxy}-6-(hydroxymethyl)oxane-3,4,5-triol (MNXM1371888) + H2O (WATER)
Not balanced or not checked.
Compounds:
- D-glucose (MNXM1364061; chebi:4167), C6H12O6, charge 0, SMILES OC[C@H]1OC(O)[C@H](O)[C@@H](O)[C@@H]1O
- N-acylsphingosine (MNXM1563937; vmhM:crm_hs), C19H36NO3*, charge 0, SMILES [*]C(=O)N[C@@H](CO)[C@H](O)/C=C/CCCCCCCCCCCCC
- (3R,4S,5S,6R)-2-{[(4E)-2-amino-3-hydroxyoctadec-4-en-1-yl]oxy}-6-(hydroxymethyl)oxane-3,4,5-triol (MNXM1371888; chebi:185325), C24H47NO7, charge 0, SMILES CCCCCCCCCCCCC/C=C/C(O)C(N)COC1O[C@H](CO)[C@@H](O)[C@H](O)[C@H]1O
- H2O (WATER; mnx:WATER), H2O, charge 0, SMILES [H]O[H]

The same reaction in each source database:
- VMH GBA: Water + D-glucosyl-N-acylsphingosine => D-glucose + N-acylsphingosine
- VMH GBA2e: Water + D-glucosyl-N-acylsphingosine => D-glucose + N-acylsphingosine
- VMH GBAl: Water + D-glucosyl-N-acylsphingosine => N-acylsphingosine + D-glucose
